AGRN
Organism: Homo sapiens
Protein name: Agrin

Receptors in cell-cell communication lists:
- MUSK (Muscle, skeletal receptor tyrosine-protein kinase): listed by Baccin 2019 (via LIANA), CellTalkDB, Cellinker (via LIANA), ConnectomeDB2025, HPMR (via LIANA), LIANA consensus, LRdb, NicheNet v1, NicheNet v2, OmniPath ligrecextra, Ramilowski 2015, Raredon 2019, connectomeDB2020, iTALK; secreted ligand; inferred from the human pair; literature supported; stimulation; Matrix glycoproteins; PMID 8653787, 18848351, 37252960, 23331499
- LRP4 (Low-density lipoprotein receptor-related protein 4): listed by Baccin 2019 (via LIANA), CellTalkDB, Cellinker (via LIANA), ConnectomeDB2025, EMBRACE (via LIANA), LIANA consensus, LRdb, NicheNet v2, OmniPath ligrecextra, Ramilowski 2015, connectomeDB2020, iTALK; secreted ligand; inferred from the human pair; literature supported; stimulation; PMID 26198319, 32196115, 18848351, 37252960, 23458718
- ATP1A3 (Sodium/potassium-transporting ATPase subunit alpha-3): listed by Baccin 2019 (via LIANA), CellTalkDB, ConnectomeDB2025, EMBRACE (via LIANA), LIANA consensus, LRdb, NicheNet v2, OmniPath ligrecextra, Ramilowski 2015, connectomeDB2020, iTALK; secreted ligand; inferred from the human pair; literature supported; PMID 26198319, 32196115, 16630822
- DAG1 (Dystroglycan 1): listed by CellChatDB (via LIANA), CellChatDB v2, Cellinker (via LIANA), ConnectomeDB2025, LIANA consensus, NicheNet v1, NicheNet v2, OmniPath ligrecextra, connectomeDB2020; AGRN signalling; ecm-receptor; KEGG: hsa04512; secreted ligand; inferred from the human pair; stimulation; PMID 7531888, 28581497, 30478082
- ITGB1 (Integrin beta-1): listed by CellTalkDB, ConnectomeDB2025, LIANA consensus, LRdb, NicheNet v1, NicheNet v2, OmniPath ligrecextra; inferred from the human pair; predicted; PMID 9367446
- LRP1 (Prolow-density lipoprotein receptor-related protein 1): listed by CellTalkDB, LIANA consensus, LRdb, NicheNet v1, NicheNet v2, OmniPath ligrecextra; predicted; PMID 32196115
- LRP2 (Low-density lipoprotein receptor-related protein 2): listed by CellTalkDB, LIANA consensus, LRdb, NicheNet v1, NicheNet v2, OmniPath ligrecextra; predicted; PMID 32196115
- PTPRS (Receptor-type tyrosine-protein phosphatase S): listed by CellPhoneDB v5, ConnectomeDB2025, NicheNet v1, OmniPath ligrecextra; Signaling by Agrin; ligand-receptor; inferred from the human pair; predicted; PMID 11865065
- ITGAV (Integrin alpha-V): listed by ConnectomeDB2025, NicheNet v1; inferred from the human pair; predicted; PMID 9367446
- NCAM1 (Neural cell adhesion molecule 1): listed by ConnectomeDB2025, NicheNet v1; inferred from the human pair; predicted; PMID 8807193
- CHRNB3 (Neuronal acetylcholine receptor subunit beta-3): listed by NicheNet v2
- DOK7+MUSK: listed by OmniPath ligrecextra
- LRP8 (Low-density lipoprotein receptor-related protein 8): listed by NicheNet v1; predicted
- MUSK+LRP4: listed by CellPhoneDB v5; Signaling by Agrin; ligand-receptor